# NAD+ glycohydrolase
EC 3.2.2.5
Class: Hydrolases > Glycosylases > Hydrolysing N-glycosyl compounds
Systematic name: NAD+ glycohydrolase
Also called: NAD glycohydrolase; nicotinamide adenine dinucleotide glycohydrolase; beta-NAD+ glycohydrolase; DPNase (ambiguous); NAD hydrolase (ambiguous); diphosphopyridine nucleosidase (ambiguous); nicotinamide adenine dinucleotide nucleosidase (ambiguous); NAD nucleosidase (ambiguous); DPN hydrolase (ambiguous); NADase (ambiguous); nga (gene name); NAD+ nucleosidase

[Reaction]
NAD+ + H2O = ADP-D-ribose + nicotinamide

[Reactions in KEGG]
NAD+ + H2O <=> Nicotinamide + ADP-ribose (R00102)

[Substrates]
NAD+; H2O

[Products]
ADP-D-ribose; nicotinamide

[Pathways]
Nicotinate and nicotinamide metabolism (map00760)
Metabolic pathways (map01100)

[Comment]
This enzyme catalyses the hydrolysis of NAD+, without associated ADP-ribosyl cyclase activity (unlike the metazoan enzyme EC 3.2.2.6, bifunctional ADP-ribosyl cyclase/cyclic ADP-ribose hydrolase). The enzyme from Group A streptococci has been implicated in the pathogenesis of diseases such as streptococcal toxic shock-like syndrome (STSS) and necrotizing fasciitis. The enzyme from the venom of the snake Agkistrodon acutus also catalyses EC 3.6.1.5, apyrase [3].

[Orthologs]
ADP-ribosyltransferase 2 / NAD+ glycohydrolase (ART2, RT6, K19980)
NAD+ glycohydrolase (nga, K18153)
NAD(P)(+) glycohydrolase toxin Tse6 (tse6, K28299)

[History]
EC 3.2.2.5 created 1961, modified 2013

[References]
Fehrenbach FJ. [Purification and crystallization of NAD glycohydrolase of C streptococci]. Eur J Biochem 18:94-102 (1971) PMID:4322210
Grushoff PS et al. Purification and properties of streptococcal nicotinamide adenine dinucleotide glycohydrolase. J Bacteriol 122:599-605 (1975) PMID:236282
Zhang L et al. Identification of an unusual AT(D)Pase-like activity in multifunctional NAD glycohydrolase from the venom of Agkistrodon acutus. Biochimie 91:240-51 (2009) PMID:18952139
Ghosh J et al. Characterization of Streptococcus pyogenes beta-NAD+ glycohydrolase: re-evaluation of enzymatic properties associated with pathogenesis. J Biol Chem 285:5683-94 (2010) PMID:20018886
Smith CL et al. Structural basis of Streptococcus pyogenes immunity to its NAD+ glycohydrolase toxin. Structure 19:192-202 (2011) PMID:21300288
